Loeys-Dietz Syndrome
Organism: Homo sapiens
Source: DisGeNet, disease

Members (5):
- SMAD3, TGFB2, TGFB3, TGFBR1, TGFBR2